CDK8: innate immunity interactions
Curated in InnateDB. Organism: Homo sapiens.

- CDK8 interacts with EGR1 (physical association; CDK8 dna). chromatin immunoprecipitation assay, prostate cancer cell line, PMID 19032775